KLF2 (Homo sapiens): relations recorded in Comparative Toxicogenomics Database
Gene-to-gene relations here were derived automatically, often by joining two papers through a shared chemical. They need not mean that one gene acts on the other.

KLF2 controls expression of NOS3 [PMID 19815564]; NPPC [PMID 19815564]; THBD [PMID 19815564].
KLF2 has its expression controlled by INS [PMID 28628672]; MAP2K5 [PMID 19815564]; MAPK7 [PMID 26443543]; NR1I2 [PMID 21127053]; SIRT1 [PMID 19815564].
KLF2 is affected by 3-isobutyl-1-methyl-7H-xanthine [PMID 28628672]; 5-aza-2'-deoxycytidine [PMID 23300844]; Arsenic [PMID 32525701]; Arsenic Trioxide [PMID 26705709]; Delta(9)-tetrahydrocannabinol [PMID 30283037, 32103029]; Licochalcone B [PMID 33647349]; Mercury [PMID 19937285]; N(alpha)-methyl-L-tryptophan [PMID 31054353]; Resveratrol [PMID 19815564, 25338179, 26443543]; Rosiglitazone [PMID 20847119]; Zinc deficiency [PMID 18593933]; benzene [PMID 19162166]; benzene-1,2,4-triol [PMID 24530881]; benzo[a]pyrene [PMID 27901495]; benzo[a]pyrene diol epoxide I [PMID 20382639]; beta-naphthoflavone [PMID 32858204]; bisphenol A [PMID 27685785, 31536135, 32156529]; bisphenol F [PMID 28628672, 33476716]; carbamazepine [PMID 25979313]; cisplatin [PMID 23300844, 27392435]; copper(II) sulfate [PMID 19549813]; cyclosporin A [PMID 19770486, 20106945, 25562108, 27989131]; cypermethrin [PMID 25424538]; dexamethasone [PMID 28628672]; dorsomorphin [PMID 19815564].
KLF2 is affected by doxorubicin [PMID 18510171]; formaldehyde [PMID 23416264]; hydroquinone [PMID 31256213]; indometacin [PMID 28628672]; methotrexate [PMID 17400583]; mevalonic acid [PMID 20493886]; ochratoxin A [PMID 24356939]; ozone [PMID 35430440]; paracetamol [PMID 21420995, 29067470, 33387578]; pioglitazone [PMID 20847119]; propanal [PMID 26079696]; pterostilbene [PMID 26443543]; rifampicin [PMID 21127053]; silicon dioxide [PMID 23806026]; simvastatin [PMID 17428261, 20493886, 20737288]; sirolimus [PMID 24356939]; sirtinol [PMID 19815564]; sodium arsenite [PMID 16014739, 20371982, 25270620, 37682722]; sulfur dioxide [PMID 32248990]; sunitinib [PMID 31533062]; tert-butyl hydroperoxide [PMID 20847119]; tetrathiomolybdate(2-) [PMID 19323979]; titanium dioxide [PMID 23557971, 29264374, 34633093]; torcetrapib [PMID 23228038]; triadimefon [PMID 26705709].
KLF2 is affected by tributylstannane [PMID 24356939]; trichostatin A [PMID 28542535]; troglitazone [PMID 20847119]; valproic acid [PMID 28001369, 28853863, 29154799, 29201983]; yoda 1 [PMID 36214828].
KLF2 is in a complex with SOD2.